# Candoxatrilat
KEGG compound C11721

[Properties]
Formula: C20H33NO7
Exact mass: 399.2257
Mol weight: 399.48

[Cross-references]
CAS: 123898-42-0
PubChem: 13886
ChEBI: 3354
J-GLOBAL: J388.083D
